Viridiplantae: enzymatic reactions outside pathways, EC 2.3 (part 3 of 3)

Source: PlantCyc

Reactions (part 3 of 3):
- (E)-4-coumaroyl-CoA + an anthocyanidin-3-O-β-D-glucoside => coenzyme A + an anthocyanidin-3-O-[6-O-(hydroxycinnamoyl)-β-D-glucoside] (EC 2.3.1.215; RXN-13959)
   enzyme: anthocyanidin 3-O-glucoside 6''-O-acyltransferase [Perilla frutescens], encoded by PfAT208; evidence: PMID 10845463. Note: Anthocyanidin 3-O-glucoside 6''-O-acyltransferase (3AT) has been partially purified and characterized from the red leaves of Perilla frutescens, which accumulate malonylshisonin. A part of the AT208 gene was amplified from Perilla frutescens cDNA library using degenerate primers based on conserved amino acid sequences in anthocyanin aromatic acyltransferases, and used to identify a cDNA clone. The cDNA was recombinantly expressed in Escherichia coli and purified. The recombinant enzyme catalyzed the 3-acylation of both anthocyanidin 3- glucosides and anthocyanidin 3,5-diglucosides using trans-caffeoyl-CoA and 4-coumaroyl-CoA as acyl donors. The purified enzyme from Perilla frutescens leaves prefers the monoglucosylated anthocyanins over the diglucosylated anthocyanins with only little regard to the number of hydroxyl groups on the B-ring. The enzyme was significantly inhibited after applying diethylpyrocarbonate and N-ethylmaleimide to the incubation, indicating that histidine and cysteine residues are important for the activity.
- 1-O-sinapoyl-β-D-glucose + cyanidin 3-O-[6-O-(4-O-β-D-glucosyl-p-coumaroyl)-2-O-(β-D-xylosyl)-β-D-glucosyl]-5-O-(6-O-malonyl-β-D-glucoside) => cyanidin 3-O-[6-O-(4-O-β-D-glucosyl-p-coumaroyl)-2-O-(2-O-sinapoyl-β-D-xylosyl)-β-D-glucosyl]-5-O-(6-O-malonyl-β-D-glucoside) + D-glucopyranose (EC 2.3.1.al; RXN-14355)
   enzyme: cyanidin 3-O-[6-O-(4-O-β-D-glucosyl-p-coumaroyl)-2-O-(2-O-sinapoyl-β-D-xylosyl)-β-D-glucosyl]-5-O-(6-O-malonyl-β-D-glucoside) synthase [Arabidopsis thaliana], encoded by AT2G23000; evidence: PMID 15908604, 10948250, 17600138, 11830144, 15807784. Note: Five serine carboxypeptidase-like (SCPL) genes are arranged in tandem on chromosome 2 of Arabidopsis thaliana. The genes are highly similar, with any two of them being between 71% and 78% identical. One of these genes (SNG1) was known to encode a sinapoylglucose:malate O-sinapoyltransferase. A study of the other genes, utilizing several fast neutron-generated mutant plants, revealed that three of these genes (AT2G23000, AT2G23010 and AT2G22980) also encode sinapoyl-glucose-dependent acyltransferases. A mutant named sng1-5 was shown to be affected in SNG1 and the gene immediately downstream (AT2G23000). When grown under conditions that induce anthocyanin accumulation, the mutant failed to produce any of the sinapoylated anthocyanins that are usually produced, including cyanidin 3-O-[6-O-(4-O-β-D-glucosyl-p-coumaroyl)-2-O-(2-O-sinapoyl-β-D-xylosyl)-β-D-glucosyl]-5-O-(6-O-malonyl-β-D-glucoside), the major anthocyanin in Arabidopsis. Another mutant, named sng1-1, which was only defficient in SNG1, did produce these compounds. Since the only difference between the two mutants was the absence of AT2G23000 in sng1-5, these data suggest that AT2G23000 encodes a sinapoyl-β-D-glucose:anthocyanin sinapoyltransferase, an enzyme that is required for the synthesis of the sinapoylated anthocyanins in Arabidopsis. The AT2G23000 gene was already suspected to have a role in anthocyanin biosynthesis since it is expressed in senescing leaves, a tissue that is frequently observed to accumulate anthocyanin pigments, and since it was shown to be up-regulated in the pap1-D (production of anthocyanin pigment 1-Dominant) mutant, which accumulates anthocyanins to abnormally high levels. In a later study the various sgn1 mutants were stressed with high sucrose to induce anthocyanin biosynthesis. The sgn1-5 mutant was the only one that showed no accumulation of sinapoylated anthocyanins, indicating that At2g23000 indeed encodes the sinapoyl glucose: anthocyanin acyltransferase (SAT) responsible for the formation of -O-(2.
- H+ + 3-methylbutanoyl-CoA + malonyl-CoA => 6-(4-methyl-2-oxopentyl)-4-hydroxy-2-pyrone + coenzyme A + CO2 (EC 2.3.1; RXN-7826)
   enzyme: 6-(4-methyl-2-oxopentyl)-4-hydroxy-2-pyrone synthase [Humulus lupulus], encoded by CHS; evidence: PMID 15170123. Note: The Humulus lupulus gene CHS_H1 was isolated from the cone of hop plants. The gene was heterologously expressed in E. coli. In the presence of p-coumaryl-CoA, the enzyme produced 4-coumaroyltriacetate lactone, bis-noryangonin and (2S)-naringenin (which is reported to be produced both spontaneously or via enzymatic conversion [PMID 15170123]). When isovaleryl-CoA is used as start substrate instead of p-coumaryl-CoA, CHS_H1 was shown to produce not only phlorisovalerophenone but also 6-isobutyl-4-hydroxy-2-pyrone, and 6-(4-methyl-2-oxopentyl)-4-hydroxy-2-pyrone. It is important to note however that, although substantial amounts of 6-isobutyl-4-hydroxy-2-pyrone have been detected in the in vitro experiments, this existence of this compound in the hop cone or beer has not been reported, thereby raising the question as to whether it might be an experimental artifact.
   enzyme: 6-(4-methyl-2-oxopentyl)-4-hydroxy-2-pyrone synthase [Humulus lupulus], gene not recorded; evidence: PMID 10336650, 11272819, 15170123. Note: An enzyme was isolated from the glands of hop (Humulus lupulus) inflorescences and cones. This enzyme was purified to homogeneity and shown to catalyze the formation of phlorisovalerophenone and phlorisobutyrophenone from the condensation of malonyl-CoA with isovaleryl-CoA and isobutyryl-CoA, respectively. Although the enzyme can use both substrates as starter molecules, it does show a preference for isovaleryl-CoA. A more recent study also showed that the condensation of malonyl-CoA with isovaleryl-CoA also led to the formation of 6-isobutyl-4-hydroxy-2-pyrone, and 6-(4-methyl-2-oxopentyl)-4-hydroxy-2-pyrone. Additionally, when p-coumaryl-CoA is used as start substrate instead of isovaleryl-CoA, the enzyme was also shown to produce 4-coumaroyltriacetate lactone. Although the initial study describing the enzyme did provide a partial protein sequence, it is only in a later study that the gene encoding the enzyme was isolated. The enzyme appears to be formed of a homodimer.
- 2,4-di(2-methyl)butanoyl-3-(6-methyl)heptanoyl-sucrose + (2S)-2-methylbutanoyl-CoA => 2,4-di(2-methyl)butanoyl-3-(6-methyl)heptanoyl-6-(2-methyl)butanoyl-sucrose + coenzyme A (EC 2.3.1; RXN18C3-114)
   enzyme: sucrose-2-(2-methyl)butyryl-4-(2-methyl)butyryl-3-(6-methyl)heptanoyl-6-(2-methyl)butyryltransferase [Petunia axillaris], encoded by ASAT4; evidence: PMID 28701351. Note: Using the four acylsugar acyltransferases (ASATs) characterized in Solanum lycopersicum as probe BLASTed against a de novo trichome enriched transcriptome assembly of Petunia axillaris, identified candidate genes for BAHD acyltransferases, which were highly expressed in Petunia trichomes. All four identified unigenes, i.e. Pax39119, Pax36474, Pax31629 and Pax21699 were separately silenced via virus-induced gene silencing (VIGS). The impact of the gene silencing on the quality and quantity of acylsucroses in Petunia axillaris was then determined through metabolic profiling. Silencing Pax21699 resulted in the reduction of acylsugar production of about 60%. In addition, the obtained acylsucrose metabolites of the mutants all lacked a single C5 acyl group indicating the involvement of the Pax21699 encoded protein in the attachment of the C5-acyl group to the pyranose ring of the sucrose backbone. The molecular function of Pax21699 was demonstrated in biochemical assays, in which the substrate specificity was determined. Only the Pax21699 encoded protein acylated triacylsucroses forming the respective tetraacylsucroses. This was demonstrated in biochemical assays containing triacylsucroses generated by the sequential action of ASAT1, ASAT2 and ASAT3. Pax21699, renamed accordingly to ASAT4, accepted two acyl-CoA donors, which were used to further decorate the three triacylsucrose intermediates formed in the sequential reactions of ASAT1-ASAT3. It was shown that the ASAT4 encoded protein acylated the 6-position of pyranose. ASAT4 of Petunia utilized both isobutanoyl-CoA and 2-methylbutanoyl-CoA, and formed either sucrose-2-(2-methyl)butyryl-4-(2-methyl)butyryl-3-(4-methyl)pentanoyl-6-isobutyrate, sucrose-2-(2-methyl)butyryl-4-(2-methyl)butyryl-3-(4-methyl)hexanoyl-6-isobutyrate and sucrose-2-(2-methyl)butyryl-4-(2-methyl)butyryl-3-(6-methyl)heptanoyl-6-isobutyrate when using the former or sucrose-2-(2-methyl)butyryl-4-(2-methyl)butyryl-3-(4-methyl)pentanoyl-6-(2-methyl)butyrate, sucrose-2-(2-methyl)butyryl-4-(2-methyl)butyryl-3-(5-methyl)hexanoyl-6-(2-methyl)butyrate and sucrose-2-(2-methyl)butyryl-4-(2-methyl)butyryl-3-(6-methyl)heptanoyl-6-(2-methyl)butyrate when fed with the latter. The in vitro generated tetraacylsucrose metabolites correspond with acylation patterns of major acylsugars isolated and characterized from various Petunia species.
- feruloylacetyl-CoA + (E)-4-coumaroyl-CoA + H2O => demethoxycurcumin + coenzyme A + CO2 (EC 2.3.1.219; RXN-11225)
   enzyme: demethoxycurcumin synthase [Curcuma longa], encoded by CURS3; evidence: PMID 19622354, 12636085. Note: The CURS3 curcumin synthase enzyme was identified while searching for type III polyketide synthases and its substrate specificity was determined through in vitro experiments. Unlike two related enzymes, CURS1 and CURS2, that show a preference for feruloyl-CoA as a starter substrate, CURS3 seems to act equally well with feruloyl-CoA and p-coumaroyl-CoA. The expected biological diketide substrates of CURS3 could not be readily used in an assay so its kinetic parameters were measured using the artificial substrate cinnamoyl-diketide-NAC. Using feruloyl-CoA, the kcat and Km values were 0.19 +/- 0.03 min^-1 and 2.2 +/- 1.1 μM. For p-coumaroyl-CoA with the same artificial substrate, the kcat and Km values were 0.36 +/- 0.03 min^-1 and 3.4 +/- 0.1 μM. This enzymatic profile matches that of CURS3 quite closely, but differs from CURS1 and CURS2 [PMID 19258320, 19622354]. The temperature optimum for this enzyme is ~45 degrees and its pH optimum is near 8. Additional experiments performed in vitro using both CURS3 and the upstream enzyme DCS together indicate that these enzymes most likely work together to make curcumin. Bisdemethoxycurcumin can also be detected in this experimental system. The CURS3 transcript is expressed both in the leaves and rhizomes of Curcuma longa. Although the levels of curcuminoids and CURS1 and CURS2 transcript are higher in the rhizome, the level of CURS3 transcript seems quite similar in the two organs. Type III polyketide synthases are generally homodimers of ketosynthase, but the dimerization of CURS3 has not been directly investigated to date. CURS3 has the canonical Cys-Asn-His catalytic triad found in other members of this enzyme family.
- an [E1 ubiquitin-activating enzyme]-S-ubiquitinyl-L-cysteine + an [E2 ubiquitin-conjugating enzyme]-L-cysteine => an [E1 ubiquitin-activating enzyme]-L-cysteine + an [E2 ubiquitin-conjugating enzyme]-S-ubiquitinyl-L-cysteine (EC 2.3.2.23; RXN-15556)
   enzyme: ubiquitin-conjugating enzyme E2 [Glycine max], encoded by UBC2; evidence: PMID 19941154. Note: A cDNA clone encoding a ubiquitin-conjugating enzyme E2 was isolated and characterized from soybean. The cDNA, which named UBC2, encodes a protein of 152 amino acids with a high degree of homology to UBC2 of Arabidopsis and RAD6 of yeast. The cDNA enhanced drought and salinity tolerance when expressed in Arabidopsis. Expression studies and abiotic stress experiments indicated that UBC2 is involved in the regulation of ion homeostasis, osmolyte synthesis, and oxidative stress responses. The active site contains a conserved cysteine, which is required for catalytic activity.
- H+ + pimeloyl-CoA + L-alanine => CO2 + coenzyme A + (8S)-8-amino-7-oxononanoate (EC 2.3.1.47; 7KAPSYN-RXN)
   enzyme: 8-amino-7-oxononanoate synthase [Arabidopsis thaliana], encoded by AtbioF (AT5G04620)
- (E)-caffeoyl-CoA + malonyl-CoA + H+ => hispidin + CO2 + coenzyme A (EC 2.3.1.M47; RXN-19128)
   enzyme: hispidin synthase [Equisetum arvense], gene not recorded. Note: The enzyme catalyzing the formation of bis-noryangonin from malonyl-CoA and 4-coumaroyl-CoA was partially purified from gametophytes of Equisetum arvense. The soluble styrylpyrone synthase (SPS) expressed the highest specificity towards 4-coumaroyl-CoA, but also accepted trans-caffeoyl-CoA, which leads to the formation of hispidin, another representative of styrylpyrones found in Equisetum arvense. The molecular weight of SPS was found to be between 56 and 77 kDa after size-exclusion chromatography. The enzymatic activity of styrylpyrone synthase results in the constitutive accumulation of bis-noryangonin and hispidin in rhizomes of Equisetum arvense sporophytes and gametophytes where those compounds seem to substitute for the absent flavonoids. The styrylpyrones are thought to be involved in the defense mechanism of the plant against wounding or microbial attack.
- H+ + 3-methylbutanoyl-CoA + malonyl-CoA => 6-isobutyl-4-hydroxy-2-pyrone + coenzyme A + CO2 (EC 2.3.1; RXN-7825)
   enzyme: chalcone synthase [Humulus lupulus], encoded by CHS4; evidence: PMID 15170123. Note: The Humulus lupulus gene CHS4 was isolated from the cone of hop plants. The gene was heterologously expressed in Escherichia coli. In the presence of isovaleryl-CoA, the enzyme only produced 6-isobutyl-4-hydroxy-2-pyrone. When p-coumaryl-CoA is used as start substrate instead of isovaleryl-CoA, no products were detected.
   enzyme: 6-isobutyl-4-hydroxy-2-pyrone synthase [Humulus lupulus], encoded by CHS; evidence: PMID 15170123. Note: The Humulus lupulus gene CHS_H1 was isolated from the cone of hop plants. The gene was heterologously expressed in E. coli. In the presence of p-coumaryl-CoA, the enzyme produced 4-coumaroyltriacetate lactone, bis-noryangonin and (2S)-naringenin (which is reported to be produced both spontaneously or via enzymatic conversion [PMID 15170123]). When isovaleryl-CoA is used as start substrate instead of p-coumaryl-CoA, CHS_H1 was shown to produce not only phlorisovalerophenone but also 6-isobutyl-4-hydroxy-2-pyrone, and 6-(4-methyl-2-oxopentyl)-4-hydroxy-2-pyrone. It is important to note however that, although substantial amounts of 6-isobutyl-4-hydroxy-2-pyrone have been detected in the in vitro experiments, this existence of this compound in the hop cone or beer has not been reported, thereby raising the question as to whether it might be an experimental artifact.
   enzyme: 6-isobutyl-4-hydroxy-2-pyrone synthase [Humulus lupulus], gene not recorded; evidence: PMID 10336650, 11272819, 15170123. Note: An enzyme was isolated from the glands of hop (Humulus lupulus) inflorescences and cones. This enzyme was purified to homogeneity and shown to catalyze the formation of phlorisovalerophenone and phlorisobutyrophenone from the condensation of malonyl-CoA with isovaleryl-CoA and isobutyryl-CoA, respectively. Although the enzyme can use both substrates as starter molecules, it does show a preference for isovaleryl-CoA. A more recent study also showed that the condensation of malonyl-CoA with isovaleryl-CoA also led to the formation of 6-isobutyl-4-hydroxy-2-pyrone, and 6-(4-methyl-2-oxopentyl)-4-hydroxy-2-pyrone. Additionally, when p-coumaryl-CoA is used as start substrate instead of isovaleryl-CoA, the enzyme was also shown to produce 4-coumaroyltriacetate lactone. Although the initial study describing the enzyme did provide a partial protein sequence, it is only in a later study that the gene encoding the enzyme was isolated. The enzyme appears to be formed of a homodimer.
   enzyme: 6-isobutyl-4-hydroxy-2-pyrone synthase [Humulus lupulus], encoded by CHS2; evidence: PMID 15170123. Note: The Humulus lupulus gene CHS2 was isolated from leaves of hop plants. The gene was heterologously expressed in E. coli. In the presence of isovaleryl-CoA, the enzyme produced 6-isobutyl-4-hydroxy-2-pyrone. When p-coumaryl-CoA is used as start substrate instead of isovaleryl-CoA, CHS2 was shown to produce 6-isobutyl-4-hydroxy-2-pyrone. In both cases, no other products were detected.
- sn-glycerol 3-phosphate + an acyl-[acyl-carrier protein] <=> ACP + a 2-lysophosphatidate (EC 2.3.1.15; GLYCEROL-3-P-ACYLTRANSFER-RXN)
   enzyme: glycerol-3-phosphate acyltransferase [Arabidopsis thaliana], encoded by ATS1 (AT1G32200); located in chloroplast stroma
- 2,4-di(2-methyl)butanoyl-3-(5-methyl)hexanoyl-sucrose + isobutanoyl-CoA => 2,4-di(2-methyl)butanoyl-3-(5-methyl)hexanoyl-6-isobutanoyl-sucrose + coenzyme A (EC 2.3.1; RXN18C3-111)
   enzyme: sucrose-2-(2-methyl)butyryl-4-(2-methyl)butyryl-3-(5-methyl)hexanoyl-6-isobutyryltransferase [Petunia axillaris], encoded by ASAT4; evidence: PMID 28701351. Note: Using the four acylsugar acyltransferases (ASATs) characterized in Solanum lycopersicum as probe BLASTed against a de novo trichome enriched transcriptome assembly of Petunia axillaris, identified candidate genes for BAHD acyltransferases, which were highly expressed in Petunia trichomes. All four identified unigenes, i.e. Pax39119, Pax36474, Pax31629 and Pax21699 were separately silenced via virus-induced gene silencing (VIGS). The impact of the gene silencing on the quality and quantity of acylsucroses in Petunia axillaris was then determined through metabolic profiling. Silencing Pax21699 resulted in the reduction of acylsugar production of about 60%. In addition, the obtained acylsucrose metabolites of the mutants all lacked a single C5 acyl group indicating the involvement of the Pax21699 encoded protein in the attachment of the C5-acyl group to the pyranose ring of the sucrose backbone. The molecular function of Pax21699 was demonstrated in biochemical assays, in which the substrate specificity was determined. Only the Pax21699 encoded protein acylated triacylsucroses forming the respective tetraacylsucroses. This was demonstrated in biochemical assays containing triacylsucroses generated by the sequential action of ASAT1, ASAT2 and ASAT3. Pax21699, renamed accordingly to ASAT4, accepted two acyl-CoA donors, which were used to further decorate the three triacylsucrose intermediates formed in the sequential reactions of ASAT1-ASAT3. It was shown that the ASAT4 encoded protein acylated the 6-position of pyranose. ASAT4 of Petunia utilized both isobutanoyl-CoA and 2-methylbutanoyl-CoA, and formed either sucrose-2-(2-methyl)butyryl-4-(2-methyl)butyryl-3-(4-methyl)pentanoyl-6-isobutyrate, sucrose-2-(2-methyl)butyryl-4-(2-methyl)butyryl-3-(4-methyl)hexanoyl-6-isobutyrate and sucrose-2-(2-methyl)butyryl-4-(2-methyl)butyryl-3-(6-methyl)heptanoyl-6-isobutyrate when using the former or sucrose-2-(2-methyl)butyryl-4-(2-methyl)butyryl-3-(4-methyl)pentanoyl-6-(2-methyl)butyrate, sucrose-2-(2-methyl)butyryl-4-(2-methyl)butyryl-3-(5-methyl)hexanoyl-6-(2-methyl)butyrate and sucrose-2-(2-methyl)butyryl-4-(2-methyl)butyryl-3-(6-methyl)heptanoyl-6-(2-methyl)butyrate when fed with the latter. The in vitro generated tetraacylsucrose metabolites correspond with acylation patterns of major acylsugars isolated and characterized from various Petunia species.
